Calr-Itgav-Plp1 complex
Organism: Rattus norvegicus
Source: CORUM 5.0

Subunits:
- Calr
- Itgav
- Plp1